Engineered Mesenchymal Stem Cells as an Anti-Cancer Trojan Horse
Engineered Mesenchymal Stem Cells as an Anti-Cancer Trojan Horse. Adam Nowakowski, et al. Stem Cells Dev. 2016 Oct 15;25(20):1513-1531. PMC5035934, F2

Suicide gene delivery system mediated by MSCs. (A) The hsv-tk gene is one of the suicide genes employed in MSC-based anti-tumor studies. Nontoxic pro-drug GCV is converted into toxic compound GCV-triphosphate (GCV-ppp) due to HSV-TK activity in HSV-TK-producing MSCs. GCV-ppp is then delivered to the target tumor cells through the gap-junctional system, and it is subsequently incorporated into cell metabolic pathways, causing eventual cell death. (B) CD also found its application in MSC-based studies. MSCs modified do produce a CD carry-out enzymatic reaction of nontoxic pro-drug 5-FC to produce the toxic product 5-FU, which is secreted and reaches target tumor cells, eliciting tumor cell death. (C) iCas-9 system. Inducible caspase-9 system is based on the pro-apoptotic activity of the caspase-9 delivered to the target tumor cell by adenoviral transfection. First, MSCs are genetically engineered to produce an invasive form of adenoviral construct containing the icas-9 gene. After target tumor cell delivery, iCas-9 protein is effectively produced followed by the small-molecule CID stimulation, which triggers iCas-9 dimerization and apoptosis pathway induction. 5-FC, 5-fluorocytosine; 5-fluorouracil; CD, cytosine deaminase; CID, chemical inducer of dimerization; GCV, Ganciclovir; HSV-TK, herpes simplex virus-thymidine kinase.
